Arabidopsis thaliana: enzymatic reactions outside pathways, EC 7.2

Source: AraCyc

Reactions:
- L-ascorbate [in] + Fe3+ [out] => monodehydroascorbate radical [in] + Fe2+ [out] (EC 7.2.1.3; RXN-15598)
   enzyme: ascorbate ferrireductase (transmembrane), encoded by AT1G14730, AT5G38630, AT1G26100, AT4G25570
